Participants:
- D-glucose [D-glucopyranose] (outside): CHEBI:4167; formula C6H12O6, charge 0; SMILES OC[C@H]1OC(O)[C@H](O)[C@@H](O)[C@@H]1O
- 2 x Na(+) [sodium(1+)] (outside): CHEBI:29101; formula Na, charge 1; SMILES [Na+]
- D-glucose [D-glucopyranose] (inside): CHEBI:4167; formula C6H12O6, charge 0; SMILES OC[C@H]1OC(O)[C@H](O)[C@@H](O)[C@@H]1O
- 2 x Na(+) [sodium(1+)] (inside): CHEBI:29101; formula Na, charge 1; SMILES [Na+]
Reaction SMILES (left to right): OC[C@H]1OC(O)[C@H](O)[C@@H](O)[C@@H]1O.[Na+].[Na+]>>OC[C@H]1OC(O)[C@H](O)[C@@H](O)[C@@H]1O.[Na+].[Na+]
Status: approved, transport across a membrane, chemically balanced.

Enzymes curated in Swiss-Prot (14 proteins, 7 organisms):
- Homo sapiens (Human): SLC5A1, Sodium/glucose cotransporter 1 (P13866; physiological direction left-to-right; experimental; PMID:35077764, PMID:37217492, PMID:20980548, PMID:34880492, PMID:8563765); SLC5A11, Sodium/myo-inositol cotransporter 2 (Q8WWX8; by similarity)
- Mus musculus (Mouse): Slc5a1, Sodium/glucose cotransporter 1 (Q8C3K6; physiological direction left-to-right; experimental; PMID:22124465, PMID:28974690); Slc5a11, Sodium/myo-inositol cotransporter 2 (Q8K0E3; by similarity); Slc5a4b, Solute carrier family 5 member 4B (Q91ZP4; experimental; PMID:22301059, PMID:20392930)
- Oryctolagus cuniculus (Rabbit): SLC5A1, Sodium/glucose cotransporter 1 (P11170; physiological direction left-to-right; by similarity); SLC5A11, Sodium/myo-inositol cotransporter 2 (Q28728; experimental; PMID:12133831)
- Sus scrofa (Pig): SLC5A11, Sodium/myo-inositol cotransporter 2 (A8I1B9; by similarity); SLC5A1, Sodium/glucose cotransporter 1 (P26429; physiological direction left-to-right; by similarity); SLC5A4, Solute carrier family 5 member 4 (P31636; experimental; PMID:13130073, PMID:8077195)
- Bos taurus (Bovine): SLC5A11, Sodium/myo-inositol cotransporter 2 (Q3ZC26; by similarity)
- Ovis aries (Sheep): SLC5A1, Sodium/glucose cotransporter 1 (P53791; physiological direction left-to-right; by similarity)
- Rattus norvegicus (Rat): Slc5a1, Sodium/glucose cotransporter 1 (P53790; physiological direction left-to-right; by similarity); Slc5a11, Sodium/myo-inositol cotransporter 2 (Q9Z1F2; by similarity)

Literature: PMID:12133831, PMID:20980548, PMID:7537337, PMID:35077764

These participants make up RHEA:70495: D-glucose(out) + 2 Na(+)(out) = D-glucose(in) + 2 Na(+)(in)
Gene Ontology function: GO:0005412 D-glucose:sodium symporter activity
Cross-references: MetaCyc RXN-22596
